an N-acetyl-beta-D-glucosaminyl-(1->3)-beta-D-galactosyl-(1->4)-N-acetyl-beta-D-glucosaminyl derivative + 3'-phosphoadenylyl sulfate = a 6-O-sulfo-N-acetyl-beta-D-glucosaminyl-(1->3)-beta-D-galactosyl-(1->4)-N-acetyl-beta-D-glucosaminyl derivative + adenosine 3',5'-bisphosphate + H(+)
Rhea reaction RHEA:82911

Left side:
- an N-acetyl-beta-D-glucosaminyl-(1->3)-beta-D-galactosyl-(1->4)-N-acetyl-beta-D-glucosaminyl derivative [N-acetyl-β-D-glucosaminyl-(1→3)-β-D-galactosyl-(1→4)-N-acetyl-β-D-glucosaminide]: CHEBI:134090; formula C22H37N2O16R, charge 0; SMILES *O[C@@H]1O[C@H](CO)[C@@H](O[C@@H]2O[C@H](CO)[C@H](O)[C@H](O[C@@H]3O[C@H](CO)[C@@H](O)[C@H](O)[C@H]3NC(C)=O)[C@H]2O)[C@H](O)[C@H]1NC(C)=O
- 3'-phosphoadenylyl sulfate [3'-phosphonato-5'-adenylyl sulfate(4−)]: CHEBI:58339; formula C10H11N5O13P2S, charge -4; SMILES Nc1ncnc2c1ncn2[C@@H]1O[C@H](COP(=O)([O-])OS(=O)(=O)[O-])[C@@H](OP(=O)([O-])[O-])[C@H]1O
Right side:
- a 6-O-sulfo-N-acetyl-beta-D-glucosaminyl-(1->3)-beta-D-galactosyl-(1->4)-N-acetyl-beta-D-glucosaminyl derivative [6-O-sulfo-N-acetyl-β-D-glucosaminyl-(1→3)-β-D-galactosyl-(1→4)-N-acetyl-β-D-glucosaminide(1−)]: CHEBI:232697; formula C22H36N2O19SR, charge -1; SMILES *O[C@@H]1O[C@H](CO)[C@@H](O[C@@H]2O[C@H](CO)[C@H](O)[C@H](O[C@@H]3O[C@H](COS(=O)(=O)[O-])[C@@H](O)[C@H](O)[C@H]3NC(C)=O)[C@H]2O)[C@H](O)[C@H]1NC(C)=O
- adenosine 3',5'-bisphosphate [adenosine 3',5'-bismonophosphate(4−)]: CHEBI:58343; formula C10H11N5O10P2, charge -4; SMILES Nc1ncnc2c1ncn2[C@@H]1O[C@H](COP(=O)([O-])[O-])[C@@H](OP(=O)([O-])[O-])[C@H]1O
- H(+) [hydron]: CHEBI:15378; formula H, charge 1; SMILES [H+]
Reaction SMILES (left to right): *O[C@@H]1O[C@H](CO)[C@@H](O[C@@H]2O[C@H](CO)[C@H](O)[C@H](O[C@@H]3O[C@H](CO)[C@@H](O)[C@H](O)[C@H]3NC(C)=O)[C@H]2O)[C@H](O)[C@H]1NC(C)=O.NC1=NC=NC2=C1N=CN2[C@@H]1O[C@H](COP(=O)([O-])OS(=O)(=O)[O-])[C@@H](OP(=O)([O-])[O-])[C@H]1O>>*O[C@@H]1O[C@H](CO)[C@@H](O[C@@H]2O[C@H](CO)[C@H](O)[C@H](O[C@@H]3O[C@H](COS(=O)(=O)[O-])[C@@H](O)[C@H](O)[C@H]3NC(C)=O)[C@H]2O)[C@H](O)[C@H]1NC(C)=O.NC1=NC=NC2=C1N=CN2[C@@H]1O[C@H](COP(=O)([O-])[O-])[C@@H](OP(=O)([O-])[O-])[C@H]1O.[H+]
Status: approved, chemically balanced.
General form of 1 reaction(s):
- an N(4)-{alpha-Neu5Ac-(2->6)-beta-D-Gal-(1->4)-beta-D-GlcNAc-(1->2)-alpha-D-Man-(1->3)-[beta-D-GlcNAc-(1->3)-beta-D-Gal-(1->4)-beta-D-GlcNAc-(1->3)-beta-D-Gal-(1->4)-beta-D-GlcNAc-(1->2)-alpha-D-Man-(1->6)]-beta-D-Man-(1->4)-beta-D-GlcNAc-(1->4)-beta-D-GlcNAc}-L-asparaginyl-[protein] + 3'-phosphoadenylyl sulfate = an N(4)-{alpha-Neu5Ac-(2->6)-beta-D-Gal-(1->4)-beta-D-GlcNAc-(1->2)-alpha-D-Man-(1->3)-[6-O-sulfo-beta-D-GlcNAc-(1->3)-beta-D-Gal-(1->4)-beta-D-GlcNAc-(1->3)-beta-D-Gal-(1->4)-beta-D-GlcNAc-(1->2)-alpha-D-Man-(1->6)]-beta-D-Man-(1->4)-beta-D-GlcNAc-(1->4)-beta-D-GlcNAc}-L-asparaginyl-[protein] + adenosine 3',5'-bisphosphate + H(+) (RHEA:82975)

Enzymes curated in Swiss-Prot (2 proteins, 2 organisms):
- Homo sapiens (Human): CHST2, Carbohydrate sulfotransferase 2 (Q9Y4C5; physiological direction left-to-right; experimental; PMID:38034954, PMID:9722682)
- Mus musculus (Mouse): Chst2, Carbohydrate sulfotransferase 2 (Q80WV3; physiological direction left-to-right; experimental; PMID:9712885)

Literature: PMID:38034954
